Pathway figure: Vitamin D interferes with Beta-catenin induced gene expression via different pathways in different cell types
Paper: Vitamin D deficiency as a potential risk factor for accelerated aging, impaired hippocampal neurogenesis and cognitive decline: a role for Wnt/β-catenin signaling. Ricardo Gómez-Oliva, et al. Aging (Albany NY). 2020 Jul 15;12(13):13824-13844. PMC7377904, F3
Possible Homo sapiens genes, matched automatically to the figure's text: CTNNB1, VDR, LRP5, SFRP2
Possible Mus musculus genes, matched automatically to the figure's text: Ctnnb1, Vdr, Lrp5, Dkk1, Sfrp2

Caption: Vitamin D interferes with β-catenin induced gene expression via different pathways in different cell types. Left panel: in cancer cells vitamin D impairs the Wnt/β-catenin signaling pathway. One of these mechanisms relays on the association of the complex VDR/1,25(OH)2D3 to β-catenin to induce VDR-regulated gene expression avoiding β-catenin dependent gene expression. Right panel: in some other non-cancer cell types vitamin D exerts an activating effect of the Wnt signaling pathway by upregulating the expression of the Fzd co-activator Lrp5 or by repressing the expression of the Wnt inhibitors DKK1 y Sfrp2 [, ].
